(Rib-ol)1(*)2(P)1 (cpd21687) in ModelSEED biochemistry

KEGG G10558

Formed in:
- CDP-ribitol <=> CMP + (Rib-ol)1(*)2(P)1 (rxn39665)
Consumed in:
- UDP-glucose + (Rib-ol)1(*)2(P)1 <=> UDP + (Glc)1(Rib-ol)1(*)2(P)1 (rxn39638)
- UDP-N-acetylglucosamine + (Rib-ol)1(*)2(P)1 <=> UDP + (GlcNAc)1(Rib-ol)1(*)2(P)1 (rxn39639)